Neutrophil module
AsthmaMap. Organism: Homo sapiens.

Influences (the arrows give direction, not sign):
1. IL1A [Neutrophil:extracellular] -> IL1R1 [Neutrophil:membrane]
2. IL1R1 [Neutrophil:membrane] -> IRAK1;IRAK2 [Neutrophil:cytosol]
3. IL1R1 [Neutrophil:membrane] -> TRAF6 [Neutrophil:cytosol]
4. IRAK1;IRAK2 [Neutrophil:cytosol] -> TRAF6 [Neutrophil:cytosol]
5. TRAF6 [Neutrophil:cytosol] -> MAP3K14 [Neutrophil:cytosol]
6. TRAF6 [Neutrophil:cytosol] -> ECSIT [Neutrophil:cytosol]
7. MAP3K14 [Neutrophil:cytosol] -> CHUK;IKBKB [Neutrophil:cytosol]
8. CHUK;IKBKB [Neutrophil:cytosol] -> NFKBIA; NFKBIB; NFKBIE [Neutrophil:nucleus]
9. CHUK;IKBKB [Neutrophil:cytosol] -> IKBKAP [Neutrophil:cytosol]
10. NFKBIA; NFKBIB; NFKBIE [Neutrophil:nucleus] -> NFKB1;NFKB2; REL;RELA; RELB [Neutrophil:nucleus]
11. NFKB1;NFKB2; REL;RELA; RELB [Neutrophil:nucleus] -> IL6 [Neutrophil:extracellular]
12. IL6 [Neutrophil:extracellular] -> IL6ST;IL6R [Neutrophil:membrane]
13. IL6ST;IL6R [Neutrophil:membrane] -> JAK1 [Neutrophil:cytosol]
14. IL6ST;IL6R [Neutrophil:membrane] -> PTPN11 [Neutrophil:cytosol]
15. IL6ST;IL6R [Neutrophil:membrane] -> STAT3 [Neutrophil:nucleus]
16. IL6ST;IL6R [Neutrophil:membrane] -> SHC1 [Neutrophil:cytosol]
17. JAK1 [Neutrophil:cytosol] -> PTPN11 [Neutrophil:cytosol]
18. JAK1 [Neutrophil:cytosol] -> STAT3 [Neutrophil:nucleus]
19. PTPN11 [Neutrophil:cytosol] -> GRB2 [Neutrophil:cytosol]
20. PTPN11 [Neutrophil:cytosol] -> JAK1 [Neutrophil:cytosol]
21. GRB2 [Neutrophil:cytosol] -> SOS1;SOS2 [Neutrophil:cytosol]
22. SOS1;SOS2 [Neutrophil:cytosol] -> HRAS [Neutrophil:cytosol]
23. HRAS [Neutrophil:cytosol] -> RAF1 [Neutrophil:cytosol]
24. RAF1 [Neutrophil:cytosol] -> MAP2K1; MAP2K2 [Neutrophil:cytosol]
25. MAP2K1; MAP2K2 [Neutrophil:cytosol] -> MAPK1; MAPK3 [Neutrophil:cytosol]
26. MAP2K1; MAP2K2 [Neutrophil:cytosol] -> MAPK1; MAPK3 [Neutrophil:nucleus]
27. MAPK1; MAPK3 [Neutrophil:cytosol] -> ELK1 [Neutrophil:nucleus]
28. MAPK1; MAPK3 [Neutrophil:cytosol] -> JUN [Neutrophil:nucleus]
29. ELK1 [Neutrophil:nucleus] -> CEBPB [Neutrophil:nucleus]
30. ELK1 [Neutrophil:nucleus] -> SRF [Neutrophil:nucleus]
31. ELK1 [Neutrophil:nucleus] -> FOS [Neutrophil:nucleus]
32. CEBPB [Neutrophil:nucleus] -> IL6 [Neutrophil:extracellular]
33. CEBPB [Neutrophil:nucleus] -> FOS [Neutrophil:nucleus]
34. CEBPB [Neutrophil:nucleus] -> JUN [Neutrophil:nucleus]
35. FOS [Neutrophil:nucleus] -> IL6 [Neutrophil:extracellular]
36. FOS [Neutrophil:nucleus] -> STAT3 [Neutrophil:nucleus]
37. FOS [Neutrophil:nucleus] -> JUN [Neutrophil:nucleus]
38. STAT3 [Neutrophil:nucleus] -> SOCS3 [Neutrophil:cytosol]
39. STAT3 [Neutrophil:nucleus] -> FOS [Neutrophil:nucleus]
40. SOCS3 [Neutrophil:cytosol] -> JAK1 [Neutrophil:cytosol]
41. JUN [Neutrophil:nucleus] -> IL6 [Neutrophil:extracellular]
42. JUN [Neutrophil:nucleus] -> STAT3 [Neutrophil:nucleus]
43. SRF [Neutrophil:nucleus] -> CEBPB [Neutrophil:nucleus]
44. SRF [Neutrophil:nucleus] -> FOS [Neutrophil:nucleus]
45. MAPK1; MAPK3 [Neutrophil:nucleus] -> CEBPB [Neutrophil:nucleus]
46. SHC1 [Neutrophil:cytosol] -> GRB2 [Neutrophil:cytosol]
47. SHC1 [Neutrophil:cytosol] -> PTPN11 [Neutrophil:cytosol]
48. SHC1 [Neutrophil:cytosol] -> SOS1;SOS2 [Neutrophil:cytosol]
49. IKBKAP [Neutrophil:cytosol] -> MAP3K14 [Neutrophil:cytosol]
50. ECSIT [Neutrophil:cytosol] -> MAP3K1 [Neutrophil:cytosol]
51. MAP3K1 [Neutrophil:cytosol] -> MAPK1; MAPK3 [Neutrophil:nucleus]
52. MAP3K1 [Neutrophil:cytosol] -> CHUK;IKBKB [Neutrophil:cytosol]
53. MAP3K1 [Neutrophil:cytosol] -> RAF1 [Neutrophil:cytosol]
54. MAP3K1 [Neutrophil:cytosol] -> MAP2K1; MAP2K2 [Neutrophil:cytosol]
55. ADAM17 [Neutrophil:membrane] -> IL6ST;IL6R [Neutrophil:membrane]
56. ADAM10 [Neutrophil:membrane] -> IL6ST;IL6R [Neutrophil:membrane]
57. IL1RAP [Neutrophil:membrane] -> IL1R1 [Neutrophil:membrane]
58. JUND [Neutrophil:cytosol] -> IL6 [Neutrophil:extracellular]
59. SOCS1 [Neutrophil:cytosol] -> JAK1 [Neutrophil:cytosol]
60. PtdIns(3,4,5)P3 [Neutrophil:cytosol] -> SHC1 [Neutrophil:cytosol]
61. MIF-mediated glucocorticoid regulation [Neutrophil:cytosol] -> NR3C1 [Neutrophil:nucleus]
62. NR3C1 [Neutrophil:nucleus] -> IL6 [Neutrophil:extracellular]
63. Glucocorticoid signaling [Neutrophil:cytosol] -> NR3C1 [Neutrophil:nucleus]
64. IL-1 signaling [Neutrophil:cytosol] -> NFKB1;NFKB2; REL;RELA; RELB [Neutrophil:cytosol]
65. IL-1 signaling [Neutrophil:cytosol] -> JUN [Neutrophil:nucleus]
66. IFN gamma signaling [Neutrophil:cytosol] -> CEBPB [Neutrophil:nucleus]
67. IL-6 and IL-1 signaling [Neutrophil:cytosol] -> CEBPB [Neutrophil:nucleus]
68. IL-6 and IL-1 signaling [Neutrophil:cytosol] -> NFKB1;NFKB2; REL;RELA; RELB [Neutrophil:nucleus]
69. TLR5, TLR7, TLR8 and TLR8 singaling [Neutrophil:cytosol] -> NFKB1;NFKB2; REL;RELA; RELB [Neutrophil:nucleus]
70. TLR2 and TLR4 signaling [Neutrophil:cytosol] -> NFKB1;NFKB2; REL;RELA; RELB [Neutrophil:nucleus]
71. TNF-alpha signaling [Neutrophil:cytosol] -> NFKB1;NFKB2; REL;RELA; RELB [Neutrophil:nucleus]
72. CEBPD [Neutrophil:nucleus] -> IL6 [Neutrophil:extracellular]
73. CREB1 [Neutrophil:nucleus] -> IL6 [Neutrophil:extracellular]

Genes: IL6, IL1A, ADAM10, IL6ST, IL6R, ADAM17, IL1R1, IL1RAP, NFKB1, NFKB2, REL, RELA, RELB, MAPK1, MAPK3, GRB2, SOS1, SOS2, HRAS, RAF1, JAK1, PTPN11, JUND, MAP2K1, MAP2K2, SHC1, SOCS3, ELP1, MAP3K14, CHUK, IKBKB, IRAK1, IRAK2, TRAF6, MAP3K1, ECSIT, SOCS1, NR3C1, CEBPB, JUN, FOS, CEBPD, CREB1, ELK1, SRF, STAT3, NFKBIA, NFKBIB, NFKBIE